MNXR180236: TR_met482_c_p

Reaction: isoliquiritigenin (MNXM1106769) [side 1] = isoliquiritigenin (MNXM1106769) [side 2]
Mass and charge balanced. Transport between compartments.
Compounds:
- isoliquiritigenin (MNXM1106769; chebi:310312), C15H12O4, charge 0, SMILES O=C(/C=C/C1=CC=C(O)C=C1)C1=C(O)C=C(O)C=C1

The same reaction in each source database:
- ModelSEED rxn32935 (TR_met482_c_p): Isoliquiritigenin [inside] = Isoliquiritigenin [outside]
